Organism: Rattus norvegicus
Source: Phospho.ELM

Substrates and sites (1):
- Bckdha (branched chain keto acid dehydrogenase E1 subunit alpha): S333 EAMTYRIGHHSTSDDSSAYRS; S343 STSDDSSAYRSVDEVNYWDKQ; PMID 3947057

Kinase or kinase group: BCKDK (branched chain ketoacid dehydrogenase kinase)
